Curated chemical-gene interactions, Comparative Toxicogenomics Database
Organism: Mesocricetus auratus

Interactions in context:
- the compound promotes the reaction [Glucose results in increased secretion of INS protein] (PMID 22664483)
- triphenyltin chloride inhibits the reaction [the compound promotes the reaction [Glucose results in increased secretion of INS protein]] (PMID 22664483)

Compound: Glyceraldehyde (MeSH D005985)
